A KEGG ortholog group

## Functional classification
KEGG Orthology (KO) > Brite Hierarchies > Protein families: metabolism > Peptidases and inhibitors
Enzymes > 3. Hydrolases > 3.4  Acting on peptide bonds (peptidases) > 3.4.17  Metallocarboxypeptidases > 3.4.17.25  this ortholog
Peptidases and inhibitors > Cysteine peptidases > Family C83

The ortholog described above: glutathione-S-conjugate glycine hydrolase
KEGG ortholog K25587
EC: 3.4.17.25

## Genes in model organisms
Caenorhabditis elegans (nematode): pcs-1
Arabidopsis thaliana (thale cress): PCS2, CAD1
Schizosaccharomyces pombe (fission yeast): pcs2

## Cross-references
GO: 0102274

## References
Harada E et al. A cyanobacterial protein with similarity to phytochelatin synthases catalyzes the conversion of glutathione to gamma-glutamylcysteine and lacks phytochelatin synthase activity. Phytochemistry 65:3179-85 (2004) PMID:15561184
